Mir101a: innate immunity interactions
Curated in InnateDB. Organism: Mus musculus.

Dusp1 interacts with Mir101a (transcriptional regulation; Mir101a rna, Dusp1 rna). enzymatic study, epithelial cell, embryonic kidney cell line, PMID 21068409